sebacic acid
Rattus norvegicus, Comparative Toxicogenomics Database, MeSH C011107

Effects on cell and tissue processes:
- [paclobutrazol affects fatty acid metabolic process] which results in decreased abundance of sebacic acid, in Urine (PMID 35298131)
